Candidate Homo sapiens genes, from OCR of the figure and alias matching: MMP3, MMP9, DDR1, NUCLEOLIN

Caption: Collagen XIα1 in cancer promotion. ColXIα1 is a downstream target of the TGF-β pathway, acting through transcription factor NF-Y. Once translated, procolXIα1 is transported into the ECM, where its N and C termini are cleaved by proteinases. Mature colXIα1 can then regulate MMP3 expression through transcription factor Ets-1, perhaps through putative cell surface receptors integrin α2β1 and/or DDR1/2. ColXIα1 also binds nucleolin, a cell surface receptor, which autolytically degrades itself into fragments which post-transcriptionally regulate MMP9. Ultimately, colXIα1 promotes cell proliferation, invasion and metastasis, and therapeutic resistance.
Paper: Tumor matrix protein collagen XIα1 in cancer. Zoe Raglow, et al. Cancer Lett. ;357(2):448-453. PMC4307931, Figure 1
Pathway figure: Collagen XIA1 in cancer promotion
